7,8-dihydroneopterin triphosphate biosynthesis in Shewanella baltica (strain OS223)

Class: Cofactor biosynthesis

Sub-pathway: 7,8-dihydroneopterin triphosphate from GTP
Step 1 of 1: GTP cyclohydrolase 1, gene folE (Sbal223_0397), UniProt B8E4J0, EC 3.5.4.16
  GTP + H2O = 7,8-dihydroneopterin 3'-triphosphate + formate + H(+) [RHEA:17473]
  Evidence for the pathway: by sequence model
